Organism: Homo sapiens
Category: Metabolic

## Description
Metabolites of Rifaximin are predicted with biotransformer.

## Proteins
Cytochrome P450 3A4 (CYP3A4, P08684)

## Compounds and other labels in the diagram
Liver; Rifaximin

## References
PMID 35536252

Pathway: Rifaximin Predicted Metabolism Pathway new (PW176130)